OptFlux repository model iFap484: manganese
Organism: Faecalibacterium prausnitzii
1 reaction and 2 genes.

reaction | equation | compartment | EC | gene rule | PMID
manganese transport in via permease (no H+) | Mn2+ [extraorganism] -> Mn2+ [cytosol] | several | - | FAEPRAA2165_00777 and FAEPRAA2165_02238 | -

Genes: FAEPRAA2165_00777, FAEPRAA2165_02238